Organism: Homo sapiens
Source: DisGeNet, disease

Members (5):
ATP8A2, CA8, TUBB2B, VLDLR, WDR81

Category: Dysequilibrium syndrome